MNXR203791: reaction in the MetaNetX namespace

Reaction: AH2 (MNXM1105763) + 3,3'-diiodothyronamine (MNXM6770) = iodide (MNXM1371248) + A (MNXM35) + 3'-iodothyronamine (MNXM8083)
Not balanced or not checked.
Compounds:
- AH2 (MNXM1105763; chebi:17499), H4*, charge 0, SMILES [H][*]([H])([H])[H]
- 3,3'-diiodothyronamine (MNXM6770; chebi:233341), C14H14I2NO2, charge 1, SMILES [NH3+]CCC1=CC(I)=C(OC2=CC=C(O)C(I)=C2)C=C1
- iodide (MNXM1371248; chebi:16382), I, charge -1, SMILES [I-]
- A (MNXM35; chebi:13193), H4*, charge 0, SMILES [H][*]([H])([H])[H]
- 3'-iodothyronamine (MNXM8083; chebi:233339), C14H15INO2, charge 1, SMILES [NH3+]CCC1=CC=C(OC2=CC=C(O)C(I)=C2)C=C1

The same reaction in each source database:
- Rhea 83815: 3'-iodothyronamine + iodide + A + H(+) = 3,3'-diiodothyronamine + AH2
